MORN5 (Homo sapiens): relations recorded in Comparative Toxicogenomics Database

MORN5 is affected by aldehyde [PMID 25014914]; amiodarone [PMID 19774075]; butanal [PMID 26079696]; entinostat [PMID 27188386]; ethylparaben [PMID 37690743]; fenfluramine [PMID 22140631]; pentanal [PMID 26079696]; propanal [PMID 26079696]; silicon dioxide [PMID 25895662]; valproic acid [PMID 23179753, 28001369, 29154799]; vorinostat [PMID 27188386].